A compound

## Properties
* Formula: C20H24O9S
* Exact mass: 440.1141
* Mol weight: 440.47

## Classification
* Phytochemical compounds > Terpenoids > Diterpenoids (C20) > Others

The compound described above: Hallactone B
KEGG compound C09105

## Cross-references
* CAS: 35470-59-8
* PubChem: 11297
* KNApSAcK: C00000277
* NIKKAJI: J17.611G
